Reaction: 1-18:0-2-lysophosphatidylcholine + (9Z)-hexadecenoate = Phosphatidylcholine(18:0/16:1(9Z)) + H2O
Not balanced or not checked.
Compounds:
- 1-18:0-2-lysophosphatidylcholine (MNXM1091651; biggM:1agpc180)
- (9Z)-hexadecenoate (MNXM1107900; chebi:32372), C16H29O2, charge -1, SMILES CCCCCC/C=C\CCCCCCCC(=O)[O-]
- Phosphatidylcholine(18:0/16:1(9Z)) (MNXM1093750; biggM:pc1801619Z)
- H2O (WATER; mnx:WATER), H2O, charge 0, SMILES [H]O[H]

The same reaction in each source database:
- BiGG: H+ + Hexadecenoate (n-C16:1) + 1-18:0-2-lysophosphatidylcholine = H2O H2O + Phosphatidylcholine(18:0/16:1(9Z))

Names: Phospholipase A2 (18:0/16:1(9Z)) (phosphatidylcholine)

Source identifiers: BiGG PLA2PC_STC_HDE_c
MetaNetX MNXR160937
